EC 1.17.7.1: (E)-4-hydroxy-3-methylbut-2-enyl-diphosphate synthase (ferredoxin) (BRENDA)
Reaction: (E)-4-hydroxy-3-methylbut-2-en-1-yl diphosphate + H2O + 2 oxidized ferredoxin = 2-C-methyl-D-erythritol 2,4-cyclodiphosphate + 2 reduced ferredoxin
Class: Oxidoreductases > Acting on CH or CH2 groups > With an iron-sulfur protein as acceptor
Synonyms: 1-hydroxy-2-methyl-2-(E)-butenyl 4-diphosphate synthase, GcpE, gcpE gene product, GcpE/IspG, IspG, IspG protein
BRENDA pathways: isoprenoid biosynthesis
KEGG pathways: Biosynthesis of secondary metabolites; Terpenoid backbone biosynthesis
MetaCyc pathways: methylerythritol phosphate pathway II

Seemann, M.; Tse Sum Bui, B.; Wolff, M.; Miginiac-Maslow, M.; Rohmer, M. Isoprenoid biosynthesis in plant chloroplasts via the MEP pathway: direct thylakoid/ferredoxin-dependent photoreduction of GcpE/IspG (2006), FEBS Lett., 580, 1547-1552.
Organisms: Arabidopsis thaliana
Protein: ISPG (F4K0E8)
Natural substrates and products: 2-C-methyl-D-erythritol 2,4-cyclodiphosphate + 2 reduced ferredoxin -> (E)-4-hydroxy-3-methylbut-2-en-1-yl diphosphate + H2O + 2 oxidized ferredoxin (the enzyme is involved in isoprenoid biosynthesis via the methylerythritol phosphate pathway)
Substrates and products: 2-C-methyl-D-erythritol 2,4-cyclodiphosphate + 2 reduced ferredoxin -> (E)-4-hydroxy-3-methylbut-2-en-1-yl diphosphate + H2O + 2 oxidized ferredoxin (in the presence of light and via ferredoxin the electron flow from photosynthesis can directly provide the electrons required for the GcpE catalyzed reaction)
Function: metabolism (the enzyme is involved in isoprenoid biosynthesis via the methylerythritol phosphate pathway)
Names used: GcpE (ambiguous); GcpE/IspG (ambiguous); IspG (ambiguous)

Okada, K.; Hase, T. Cyanobacterial non-mevalonate pathway: (E)-4-hydroxy-3-methylbut-2-enyl diphosphate synthase interacts with ferredoxin in Thermosynechococcus elongatus BP-1 (2005), J. Biol. Chem., 280, 20672-20679.
Organisms: Thermosynechococcus vestitus
Protein: ispG (Q8DK70)
Natural substrates and products: 2-C-methyl-D-erythritol 2,4-cyclodiphosphate + 2 reduced ferredoxin -> (E)-4-hydroxy-3-methylbut-2-en-1-yl diphosphate + H2O + 2 oxidized ferredoxin (essential enzyme of the non-mevalonate (2-C-methyl-D-erythritol-4-phosphate (MEP)) pathway for isoprenoid biosynthesis)
Substrates and products: 2-C-methyl-D-erythritol 2,4-cyclodiphosphate + 2 reduced ferredoxin -> (E)-4-hydroxy-3-methylbut-2-en-1-yl diphosphate + H2O + 2 oxidized ferredoxin
Metals and ions: [4Fe-4S]2+ cluster ([4Fe-4S]2 metalloprotein)
Function: metabolism (essential enzyme of the non-mevalonate (2-C-methyl-D-erythritol-4-phosphate (MEP)) pathway for isoprenoid biosynthesis)
Cloning: expression in Escherichia coli
Purification: recombinant GcpE protein is purified by an N-terminal His6 tag and reconstituted as a [4Fe-4S]2 metalloprotein
Names used: GcpE (ambiguous)

Hsieh, M.H.; Goodman, H.M. The Arabidopsis IspH homolog is involved in the plastid nonmevalonate pathway of isoprenoid biosynthesis (2005), Plant Physiol., 138, 641-653.
Organisms: Arabidopsis thaliana
Protein: ISPG (F4K0E8)
Natural substrates and products: 2-C-methyl-D-erythritol 2,4-cyclodiphosphate + 2 reduced ferredoxin -> (E)-4-hydroxy-3-methylbut-2-en-1-yl diphosphate + H2O + 2 oxidized ferredoxin (the enzyme is involved in the non-mevalonate pathway for isoprenoid biosynthesis)
Substrates and products: 2-C-methyl-D-erythritol 2,4-cyclodiphosphate + 2 reduced ferredoxin -> (E)-4-hydroxy-3-methylbut-2-en-1-yl diphosphate + H2O + 2 oxidized ferredoxin
Function: metabolism (the enzyme is involved in the non-mevalonate pathway for isoprenoid biosynthesis)
Expression: up-regulated (expression is induced by light)
Names used: 1-hydroxy-2-methyl-2-(E)-butenyl 4-diphosphate synthase; IspG (ambiguous)

Saggu, G.S.; Garg, S.; Pala, Z.R.; Yadav, S.K.; Kochar, S.K.; Kochar, D.K.; Saxena, V. Characterization of 4-hydroxy-3-methylbut-2-en-1-yl diphosphate synthase (IspG) from Plasmodium vivax and its potential as an antimalarial drug target (2017), Int. J. Biol. Macromol., 96, 466-473 .
Organisms: Plasmodium vivax
Natural substrates and products: (E)-4-hydroxy-3-methylbut-2-en-1-yl diphosphate + H2O + oxidized ferredoxin -> 2-C-methyl-D-erythritol 2,4-cyclodiphosphate + reduced ferredoxin
Cofactors: [4Fe-4S]-center
Localisation: apicoplast
Subunits: x * 100000, SDS-PAGE; x * 98700, calculated from amino acid sequence
Cloning: expressed in Escherichia coli BL21(DE3) cells
Purification: Ni-NTA agarose column chromatography, and Superdex 200 gel filtration
Names used: 4-hydroxy-3-methylbut-2-en-1-yl diphosphate synthase; GcpE; IspG

Li, D.; Wang, Q.; Chen, S.; Liu, H.; Pan, K.; Li, J.; Luo, C.; Wang, H. De novo assembly and analysis of Polygonatum cyrtonema Hua and identification of genes involved in polysaccharide and saponin biosynthesis (2022), BMC Genomics, 23, 195.
Organisms: Polygonatum cyrtonema
Natural substrates and products: 2-C-methyl-D-erythritol 2,4-cyclodiphosphate + 2 reduced ferredoxin -> (E)-4-hydroxy-3-methylbut-2-en-1-yl diphosphate + H2O + 2 oxidized ferredoxin
Cofactors: Ferredoxin
Metals and ions: Fe2+ (required)
Function: metabolism (the content of total polysaccharide and total saponin is positively correlated with the expression patterns of several enzymes including the 2-C-methyl-D-erythritol 2,4-cyclodiphosphate synthase (ispF, EC 4.6.1.12), (E)-4-hydroxy-3-methylbut-2-enyl-diphosphate synthase (ispG), and 4-hydroxy-3-methylbut-2-enyl diphosphate reductase (ispH, EC 1.17.7.4), transcriptome analysis and determination of a link between polysaccharides and saponin biosynthesis and gene expression, overview. For saponin biosynthesis pathway, the genes encoding HMGS, MVK, ispF, ispG, ispH and FPPS enzymes are high expressed in three-year rhizomes, and these gene expression pattern is consistent with the accumulation pattern of total saponin with the rhizome development. It seems that MEP and MVA pathway all participate in the saponin biosynthesis)
Cloning: gene ispG, quantitative real-time PCR enzyme expression analysis, transcriptome analysis
Names used: (E)-4-hydroxy-3-methylbut-2-enyl-diphosphate synthase; IspG